Organism: Homo sapiens
Source: HGNC, mainclass

Members (13):
1. GRAMD1A, GRAMD1B, GRAMD1C, GRAMD2A, GRAMD2B, GRAMD4, NSMAF, TBC1D8, TBC1D8B, TBC1D9, TBC1D9B, WBP2, WBP2NL

Category: GRAM domain containing